Calcium/calmodulin-dependent 3',5'-cyclic nucleotide phosphodiesterase 1A (gene PDE1A, UniProt P54750, HMDBP00571, locus 2q32.1); also called 61 kDa Cam-PDE, Cam-PDE 1A, hCam-1

Organism: Homo sapiens
EC: 3.1.4.17
Location: Cytoplasmic
General function: Involved in catalytic activity
Specific function: Cyclic nucleotide phosphodiesterase with a dual-specificity for the second messengers cAMP and cGMP, which are key regulators of many important physiological processes. Has a higher affinity for cGMP than for cAMP.
Domains: PDEase_I (PF00233), PDEase_I_N (PF08499)

Reactions
Nucleoside 3',5'-cyclic phosphate + Water = nucleoside 5'-phosphate (experimental data)
Cyclic AMP + Water = Adenosine monophosphate (experimental data; R00191)
Cyclic GMP + Water = Guanosine monophosphate (experimental data; R01234)

Associated metabolites
Cyclic AMP; Adenosine monophosphate; Cyclic GMP; Guanosine monophosphate; Water; Nicardipine (PMID 9231746); Felodipine (PMID 2933041, 9231746); Bepridil (PMID 2933041)

Pathways
Calcium signaling pathway (map04020); Morphine addiction (map05032); Purine metabolism (map00230); Taste transduction (map04742)

Gene Ontology
Biological process: activation of phospholipase C activity; epidermal growth factor receptor signaling pathway; fibroblast growth factor receptor signaling pathway; nerve growth factor receptor signaling pathway; blood coagulation
Cellular component: cytosol
Function: hydrolase activity, acting on ester bonds; catalytic activity; hydrolase activity; phosphoric ester hydrolase activity; phosphoric diester hydrolase activity; cyclic-nucleotide phosphodiesterase activity; 3',5'-cyclic-nucleotide phosphodiesterase activity
Molecular function: metal ion binding; calmodulin-dependent cyclic-nucleotide phosphodiesterase activity
Process: biological regulation; regulation of biological process; regulation of cellular process; signal transduction

References
PMID 15489334, PMID 17974005, PMID 8557689, PMID 11342109, PMID 11747989